Relations of Homo sapiens NTNG2 in Comparative Toxicogenomics Database, through Pathway Commons
Gene-to-gene relations here were derived automatically, often by joining two papers through a shared chemical. They need not mean that one gene acts on the other.

NTNG2 has its expression controlled by NOG [PMID 27188386].
NTNG2 is affected by (-)-citrinin [PMID 36460223]; 4,4'-sulfonyldiphenol [PMID 31601247]; Aflatoxin B2 alpha [PMID 30157460]; N(alpha)-methyl-L-tryptophan [PMID 31054353]; acrylamide [PMID 32763439]; aflatoxin B1 [PMID 22100608]; all-trans-retinoic acid [PMID 23724009, 33167477]; atrazine [PMID 22378314]; benzo[a]pyrene [PMID 27901495, 30157460, 32234424]; benzo[e]pyrene [PMID 30157460]; bisphenol A [PMID 31601247]; calcitriol [PMID 21592394]; copper(II) sulfate [PMID 19549813]; diazinon [PMID 22964155]; dorsomorphin [PMID 27188386]; fonofos [PMID 22847954]; fulvestrant [PMID 31601247]; methapyrilene [PMID 30157460]; methylmercury chloride [PMID 28001369]; niclosamide [PMID 36318118]; ozone [PMID 35430440]; paracetamol [PMID 22230336]; parathion [PMID 22847954]; silicon dioxide [PMID 25895662]; sodium arsenite [PMID 28589171].
NTNG2 is affected by terbufos [PMID 22847954]; testosterone [PMID 21592394]; trichostatin A [PMID 24935251]; valproic acid [PMID 23179753, 24383497, 25979313, 26272509, 27188386, 28001369].